Reaction: ApoA1 (MNXM163754) [side 1] = ApoA1 (MNXM163754) [side 2]
Mass and charge balanced. Transport between compartments.

The same reaction in each source database:
- BiGG: ApoA1 [model boundary] = ApoA1 [extracellular]
- BiGG: ApoA1 [extracellular] = ApoA1 [cytosol]
- BiGG: ApoA1 [endoplasmic reticulum] = ApoA1 [cytosol]

Names: ApoA1 exchange; Vesicular transport; Transport reaction

Source identifiers: BiGG EX_HC00004_e, BiGG r0808, BiGG r1129
MetaNetX MNXR105391
